PIP5K1A: pathway-derived functional interactions
Reactome functional interaction network. Organism: Homo sapiens.

- PIP5K1A acts on [activation] VCL.
- PIP5K1A is acted on by [activation] ARF1, ARF6, CDH1, CTNNA1, CTNNB1, CTNND1, JUP, RAC1, ROCK1, ROCK2.
- PIP5K1A is functionally linked, without direction, to [same reaction] RHOA.